Ligand: Lrrtm4
Organism: Mus musculus
Protein name: Leucine-rich repeat transmembrane neuronal protein 4

Receptors in cell-cell communication lists:
1. Ptprs (Receptor-type tyrosine-protein phosphatase S): listed by CellChatDB v2, ConnectomeDB2025; PTPR signalling; cell-cell contact; inferred from the human pair; PMID 31995730, 25624497
2. Gpc1 (Glypican-1): listed by ConnectomeDB2025; inferred from the human pair; PMID 23911103
3. Gpc3 (Glypican-3): listed by ConnectomeDB2025; inferred from the human pair; PMID 23911103
4. Gpc4 (Glypican-4): listed by ConnectomeDB2025; inferred from the human pair; PMID 23911103
5. Gpc5 (Glypican-5): listed by ConnectomeDB2025; inferred from the human pair; PMID 23911103
6. Gpc6 (Glypican-6): listed by ConnectomeDB2025; inferred from the human pair; PMID 23911103
7. Nrxn1 (Neurexin-1): listed by ConnectomeDB2025; inferred from the human pair; PMID 23911103